Disease: Primary open angle glaucoma
KEGG disease H00612
Also called: Glaucoma 1
Category: Nervous system disease

Primary open angle glaucoma (POAG) is the most prevalent form of glaucoma, and a major cause of irreversible blindness. POAG is often accompanied by ocular hypertension and characterized by progressive loss of retinal ganglion cells, atrophy of the optic nerve, and visual field loss. To date, at least 20 genetic loci for POAG have been reported. And four causative genes (CYP1B1, MYOC, OPTN, and WDR36) are identified from these loci. In addition, recently, heterozygous NTF4 mutation was associated with the phenotype in a small percentage of patients.

Genes:
  (GLC1A) MYOC (myocilin)
  (GLC1E) OPTN (optineurin)
  (GLC1F) ASB10 (ankyrin repeat and SOCS box containing 10)
  (GLC1G) WDR36 (WD repeat domain 36)
  (GLC1H) EFEMP1 (EGF-like fibulin extracellular matrix protein 1)
  (GLC1O) NTF4 (neurotrophin 4)

Pathways:
  Autophagy - animal (hsa04140)
  Mitophagy - animal (hsa04137)
  Ribosome biogenesis in eukaryotes (hsa03008)
  Neurotrophin signaling pathway (hsa04722)

Networks:
  Autophagy (nt06532)
  Mitophagy (nt06536)

Drugs:
  Timolol
  Timolol maleate
  Carteolol hydrochloride
  Betaxolol hydrochloride
  Brimonidine tartrate
  Mitomycin
  Pilocarpine hydrochloride
  Echothiophate iodide
  Acetazolamide
  Acetazolamide sodium
  Dorzolamide hydrochloride
  Brinzolamide
  Methazolamide
  Brinzolamide and brimonidine tartrate
  Levobunolol hydrochloride
  Metipranolol
  Dorzolamide hydrochloride and timolol maleate
  Brimonidine tartrate and timolol maleate
  Latanoprost
  Isopropyl unoprostone
  Bimatoprost
  Travoprost
  Tafluprost
  Latanoprostene bunod
  Netarsudil and latanoprost
  Netarsudil mesylate
  Omidenepag isopropyl

Parent group:
  Glaucoma

Classification:
  Human diseases in ICD-11 classification > 09 Diseases of the visual system > Glaucoma or glaucoma suspect > 9C61  Glaucoma
  Pathway-based classification of diseases > Cellular process > nt06532  Autophagy
  Pathway-based classification of diseases > Cellular process > nt06536  Mitophagy

Comment:
  GLC1G is a ribosome biogenesis disorder.

Cross-references:
  ICD-11: 9C61.0
  MeSH: D005902 C564234 C567753
  OMIM: 137750 137760 603383 609887 611276 613100

References:
  Carbone MA et al. Genes of the unfolded protein response pathway harbor risk alleles for primary open angle glaucoma. PLoS One 6:e20649 (2011) doi:10.1371/journal.pone.0020649
  Fan BJ et al. Gene mapping for primary open angle glaucoma. Clin Biochem 39:249-58 (2006) doi:10.1016/j.clinbiochem.2005.11.001
  Khan AO. Genetics of primary glaucoma. Curr Opin Ophthalmol 22:347-55 (2011) doi:10.1097/ICU.0b013e32834922d2
  Fuse N. Genetic bases for glaucoma. Tohoku J Exp Med 221:1-10 (2010) doi:10.1620/tjem.221.1
  Freed EF et al. When ribosomes go bad: diseases of ribosome biogenesis. Mol Biosyst 6:481-93 (2010) doi:10.1039/b919670f
  Stone EM et al. Identification of a gene that causes primary open angle glaucoma. Science 275:668-70 (1997) PMID:9005853 [GLC1A]
  Rezaie T et al. Adult-onset primary open-angle glaucoma caused by mutations in optineurin. Science 295:1077-9 (2002) PMID:11834836 [GLC1E]
  Pasutto F et al. Variants in ASB10 are associated with open-angle glaucoma. Hum Mol Genet 21:1336-49 (2012) PMID:22156576 [GLC1F]
  Monemi S et al. Identification of a novel adult-onset primary open-angle glaucoma (POAG) gene on 5q22.1. Hum Mol Genet 14:725-33 (2005) PMID:15677485 [GLC1G]
  Mackay DS et al. Exome Sequencing Identifies a Missense Variant in EFEMP1 Co-Segregating in a Family with Autosomal Dominant Primary Open-Angle Glaucoma. PLoS One 10:e0132529 (2015) PMID:26162006 [GLC1H]
  Pasutto F et al. Heterozygous NTF4 mutations impairing neurotrophin-4 signaling in patients with primary open-angle glaucoma. Am J Hum Genet 85:447-56 (2009) PMID:19765683 [GLC1O]
